Organism: Pseudomonas aeruginosa PAO1
Location: Cytoplasmic
General function: phosphorelay signal transduction system

Protein: twitching motility protein PilH type 4 fimbrial biogenesis protein PilH (pilH, PA0409)